Relations of Homo sapiens SRGAP2D in Comparative Toxicogenomics Database, through Pathway Commons

SRGAP2D is affected by benzo[a]pyrene [PMID 30157460]; paracetamol [PMID 29067470].